Organism: Pisum sativum (Garden pea) (Lathyrus oleraceus)

Member: BTB/POZ domain and ankyrin repeat-containing protein COCH, gene COCH, UniProt G8GTN7
  Location: Nucleus. Cytoplasm. Cell membrane; Peripheral membrane protein; Cytoplasmic side
  Function: May act as a substrate-specific adapter of an E3 ubiquitin-protein ligase complex (CUL3-RBX1-BTB) which mediates the ubiquitination and subsequent proteasomal degradation of target proteins (By similarity). Transcriptional co-regulator involved in the promotion of leaf and floral meristem fate and determinacy (PubMed:23136374, PubMed:23151794). Promotes normal stipule growth and development (PubMed:10948249, PubMed:19488780, PubMed:23136374). Required for the abscission of senescent organs, probably by regulating the cell wall disorganization in abscission zones (AZs, e.g. pulvini at the base of leaves) (PubMed:26390061). Down-regulates UNI expression in primordia of leaves and secondary inflorescences, and thereby controls their sizes and/or structures (PubMed:23151794). Involved in the coordination of the symbiotic nodule developmental program (PubMed:16043431). Promotes the formation of root nodules by interacting directly with APP1 to modulate the expression of the nuclear transcription factor Y subunit (NF-YA1), a key nodulin (By similarity). Necessary for the robust maintenance of nodule identity throughout the nodule developmental program (PubMed:16043431).
  Evidence for the pathway: by similarity
Member: E3 ubiquitin-protein ligase COP1, gene COP1, UniProt P93471, EC 2.3.2.27
  S-ubiquitinyl-[E2 ubiquitin-conjugating enzyme]-L-cysteine + [acceptor protein]-L-lysine = [E2 ubiquitin-conjugating enzyme]-L-cysteine + N(6)-ubiquitinyl-[acceptor protein]-L-lysine.
  Location: Nucleus. Cytoplasm
  Function: E3 ubiquitin-protein ligase that acts as a repressor of photomorphogenesis and as an activator of etiolation in darkness. E3 ubiquitin ligases accept ubiquitin from an E2 ubiquitin-conjugating enzyme in the form of a thioester and then directly transfers the ubiquitin to targeted substrates. Represses photomorphogenesis in darkness by mediating ubiquitination and subsequent proteasomal degradation of light-induced transcription factors. Light stimuli abrogate the repression of photomorphogenesis, possibly due to its localization to the cytoplasm. Could play a role in switching between skotomorphogenetic and photomorphogenetic pathways.

Pathway: protein ubiquitination (protein modification) in Pisum sativum (Garden pea) (Lathyrus oleraceus).
